A KEGG ortholog group

[Reactions catalysed]
3-Hydroxy-5,9,17-trioxo-4,5:9,10-disecoandrosta-1(10),2-dien-4-oate + H2O <=> 3-[(3aS,4S,7aS)-7a-Methyl-1,5-dioxo-octahydro-1H-inden-4-yl]propanoate + (2Z,4Z)-2-Hydroxyhexa-2,4-dienoate (R09883)

[Pathways]
Steroid degradation (map00984)
Metabolic pathways (map01100)
Microbial metabolism in diverse environments (map01120)
Degradation of aromatic compounds (map01220)

[Functional classification]
Enzymes > 3. Hydrolases > 3.7  Acting on carbon-carbon bonds > 3.7.1  In ketonic substances > 3.7.1.17  this ortholog

Name of this ortholog: 4,5:9,10-diseco-3-hydroxy-5,9,17-trioxoandrosta-1(10),2-diene-4-oate hydrolase
KEGG ortholog K16050
Symbol: hsaD
EC: 3.7.1.17

[Genes in model organisms]
Mycobacterium tuberculosis H37Rv: hsaD

[Cross-references]
COG: COG0596

[References]
Lack NA et al. Characterization of a carbon-carbon hydrolase from Mycobacterium tuberculosis involved in cholesterol metabolism. J Biol Chem 285:434-43 (2010) doi:10.1074/jbc.M109.058081
Ouellet H et al. Cholesterol catabolism as a therapeutic target in Mycobacterium tuberculosis. Trends Microbiol 19:530-9 (2011) doi:10.1016/j.tim.2011.07.009
